Reaction: (Gal)3 (Glc)1 (GlcNAc)2 (LFuc)3 (Cer)1 (MNXM163061) [side 1] = (Gal)3 (Glc)1 (GlcNAc)2 (LFuc)3 (Cer)1 (MNXM163061) [side 2]
Mass and charge balanced. Transport between compartments.

The same reaction in each source database:
- BiGG: (Gal)3 (Glc)1 (GlcNAc)2 (LFuc)3 (Cer)1 [model boundary] = (Gal)3 (Glc)1 (GlcNAc)2 (LFuc)3 (Cer)1 [extracellular]
- BiGG: (Gal)3 (Glc)1 (GlcNAc)2 (LFuc)3 (Cer)1 [cytosol] = (Gal)3 (Glc)1 (GlcNAc)2 (LFuc)3 (Cer)1 [extracellular]
- BiGG: (Gal)3 (Glc)1 (GlcNAc)2 (LFuc)3 (Cer)1 [cytosol] = (Gal)3 (Glc)1 (GlcNAc)2 (LFuc)3 (Cer)1 [Golgi]

Names: (Gal)3 (Glc)1 (GlcNAc)2 (LFuc)3 (Cer)1 exchange; Blood group intracellular transport

Source identifiers: BiGG EX_fucfucfucgalacglcgal14acglcgalgluside_cho_e, BiGG FUCFUCFUCGALACGLCGAL14ACGLCGALGLUSIDEte_cho, BiGG FUCFUCFUCGALACGLCGAL14ACGLCGALGLUSIDEtg_cho
MetaNetX MNXR99693
